Curated chemical-gene interactions, Comparative Toxicogenomics Database
Organism: Mus musculus

The compound metabolite results in decreased expression of mRNA:
- Il1, Il6, Nos2, Tnf (PMID 29275239)

The compound results in decreased expression of mRNA:
- Il1, Il6, Tnf (PMID 29275239)

The compound results in decreased expression of protein:
- Il1, Il6, Tnf (PMID 29275239)

Effects on cell and tissue processes:
- the compound results in decreased nitric oxide biosynthetic process, in Macrophages (PMID 29275239)
- the compound results in decreased phagocytosis, in Macrophages (PMID 29275239)
- Acetylcysteine inhibits the reaction [the compound metabolite results in increased reactive oxygen species biosynthetic process], in Macrophages (PMID 29275239)
- the compound metabolite results in increased reactive oxygen species biosynthetic process, in Macrophages (PMID 29275239)

Compound: Pefloxacin (MeSH D015366)
